alpha-pinene (part 4 of 25)
Homo sapiens, Comparative Toxicogenomics Database, MeSH C005451

- [Air Pollutants results in increased abundance of [Acrolein co-treated with methacrylaldehyde co-treated with alpha-pinene co-treated with Ozone]] which results in increased expression of CAPN5 mRNA (PMID 32699268)
- [Acrolein co-treated with methacrylaldehyde co-treated with alpha-pinene co-treated with Ozone] results in decreased expression of and results in increased oxidation of CAPRIN1 mRNA (PMID 32699268)
- [Air Pollutants results in increased abundance of [Acrolein co-treated with methacrylaldehyde co-treated with alpha-pinene co-treated with Ozone]] which results in decreased expression of and results in increased oxidation of CAPRIN1 mRNA (PMID 32699268)
- [Acrolein co-treated with methacrylaldehyde co-treated with alpha-pinene co-treated with Ozone] results in increased oxidation of CAPZA1 mRNA (PMID 32699268)
- [Air Pollutants results in increased abundance of [Acrolein co-treated with methacrylaldehyde co-treated with alpha-pinene co-treated with Ozone]] which results in increased oxidation of CAPZA1 mRNA (PMID 32699268)
- [Acrolein co-treated with methacrylaldehyde co-treated with alpha-pinene co-treated with Ozone] results in increased expression of CARHSP1 mRNA (PMID 32699268)
- [Air Pollutants results in increased abundance of [Acrolein co-treated with methacrylaldehyde co-treated with alpha-pinene co-treated with Ozone]] which results in increased expression of CARHSP1 mRNA (PMID 32699268)
- [Acrolein co-treated with methacrylaldehyde co-treated with alpha-pinene co-treated with Ozone] results in increased oxidation of CASP1 mRNA (PMID 32699268)
- [Air Pollutants results in increased abundance of [Acrolein co-treated with methacrylaldehyde co-treated with alpha-pinene co-treated with Ozone]] which results in increased oxidation of CASP1 mRNA (PMID 32699268)
- [Acrolein co-treated with methacrylaldehyde co-treated with alpha-pinene co-treated with Ozone] affects the expression of CASP10 mRNA (PMID 32699268)
- [Air Pollutants results in increased abundance of [Acrolein co-treated with methacrylaldehyde co-treated with alpha-pinene co-treated with Ozone]] which affects the expression of CASP10 mRNA (PMID 32699268)
- [Acrolein co-treated with methacrylaldehyde co-treated with alpha-pinene co-treated with Ozone] results in increased expression of CASP7 mRNA (PMID 32699268)
- [Air Pollutants results in increased abundance of [Acrolein co-treated with methacrylaldehyde co-treated with alpha-pinene co-treated with Ozone]] which results in increased expression of CASP7 mRNA (PMID 32699268)
- [Acrolein co-treated with methacrylaldehyde co-treated with alpha-pinene co-treated with Ozone] results in increased oxidation of CAST mRNA (PMID 32699268)
- [Air Pollutants results in increased abundance of [Acrolein co-treated with methacrylaldehyde co-treated with alpha-pinene co-treated with Ozone]] which results in increased oxidation of CAST mRNA (PMID 32699268)
- [Acrolein co-treated with methacrylaldehyde co-treated with alpha-pinene co-treated with Ozone] results in decreased expression of CAV1 mRNA (PMID 32699268)
- [Air Pollutants results in increased abundance of [Acrolein co-treated with methacrylaldehyde co-treated with alpha-pinene co-treated with Ozone]] which results in decreased expression of CAV1 mRNA (PMID 32699268)
- [Acrolein co-treated with methacrylaldehyde co-treated with alpha-pinene co-treated with Ozone] results in decreased expression of CBL mRNA (PMID 32699268)
- [Air Pollutants results in increased abundance of [Acrolein co-treated with methacrylaldehyde co-treated with alpha-pinene co-treated with Ozone]] which results in decreased expression of CBL mRNA (PMID 32699268)
- [Acrolein co-treated with methacrylaldehyde co-treated with alpha-pinene co-treated with Ozone] results in increased expression of CBLB mRNA (PMID 32699268)
- [Air Pollutants results in increased abundance of [Acrolein co-treated with methacrylaldehyde co-treated with alpha-pinene co-treated with Ozone]] which results in increased expression of CBLB mRNA (PMID 32699268)
- [Acrolein co-treated with methacrylaldehyde co-treated with alpha-pinene co-treated with Ozone] results in increased expression of CBS mRNA (PMID 32699268)
- [Air Pollutants results in increased abundance of [Acrolein co-treated with methacrylaldehyde co-treated with alpha-pinene co-treated with Ozone]] which results in increased expression of CBS mRNA (PMID 32699268)
- [Acrolein co-treated with methacrylaldehyde co-treated with alpha-pinene co-treated with Ozone] results in decreased expression of CBX6 mRNA (PMID 32699268)
- [Air Pollutants results in increased abundance of [Acrolein co-treated with methacrylaldehyde co-treated with alpha-pinene co-treated with Ozone]] which results in decreased expression of CBX6 mRNA (PMID 32699268)
- [Acrolein co-treated with methacrylaldehyde co-treated with alpha-pinene co-treated with Ozone] results in increased oxidation of CC2D2A mRNA (PMID 32699268)
- [Air Pollutants results in increased abundance of [Acrolein co-treated with methacrylaldehyde co-treated with alpha-pinene co-treated with Ozone]] which results in increased oxidation of CC2D2A mRNA (PMID 32699268)
- [Acrolein co-treated with methacrylaldehyde co-treated with alpha-pinene co-treated with Ozone] results in increased oxidation of CCDC12 mRNA (PMID 32699268)
- [Air Pollutants results in increased abundance of [Acrolein co-treated with methacrylaldehyde co-treated with alpha-pinene co-treated with Ozone]] which results in increased oxidation of CCDC12 mRNA (PMID 32699268)
- [Acrolein co-treated with methacrylaldehyde co-treated with alpha-pinene co-treated with Ozone] results in increased oxidation of CCDC68 mRNA (PMID 32699268)
- [Air Pollutants results in increased abundance of [Acrolein co-treated with methacrylaldehyde co-treated with alpha-pinene co-treated with Ozone]] which results in increased oxidation of CCDC68 mRNA (PMID 32699268)
- [Acrolein co-treated with methacrylaldehyde co-treated with alpha-pinene co-treated with Ozone] results in increased oxidation of CCDC86 mRNA (PMID 32699268)
- [Air Pollutants results in increased abundance of [Acrolein co-treated with methacrylaldehyde co-treated with alpha-pinene co-treated with Ozone]] which results in increased oxidation of CCDC86 mRNA (PMID 32699268)
- [Acrolein co-treated with methacrylaldehyde co-treated with alpha-pinene co-treated with Ozone] results in decreased expression of and results in increased oxidation of CCDC88A mRNA (PMID 32699268)
- [Air Pollutants results in increased abundance of [Acrolein co-treated with methacrylaldehyde co-treated with alpha-pinene co-treated with Ozone]] which results in decreased expression of and results in increased oxidation of CCDC88A mRNA (PMID 32699268)
- [Acrolein co-treated with methacrylaldehyde co-treated with alpha-pinene co-treated with Ozone] results in increased oxidation of CCNB1 mRNA (PMID 32699268)
- [Air Pollutants results in increased abundance of [Acrolein co-treated with methacrylaldehyde co-treated with alpha-pinene co-treated with Ozone]] which results in increased oxidation of CCNB1 mRNA (PMID 32699268)
- [Acrolein co-treated with methacrylaldehyde co-treated with alpha-pinene co-treated with Ozone] results in increased oxidation of CCNB1IP1 mRNA (PMID 32699268)
- [Air Pollutants results in increased abundance of [Acrolein co-treated with methacrylaldehyde co-treated with alpha-pinene co-treated with Ozone]] which results in increased oxidation of CCNB1IP1 mRNA (PMID 32699268)
- [Acrolein co-treated with methacrylaldehyde co-treated with alpha-pinene co-treated with Ozone] results in increased oxidation of CCNG1 mRNA (PMID 32699268)
- [Air Pollutants results in increased abundance of [Acrolein co-treated with methacrylaldehyde co-treated with alpha-pinene co-treated with Ozone]] which results in increased oxidation of CCNG1 mRNA (PMID 32699268)
- [Acrolein co-treated with methacrylaldehyde co-treated with alpha-pinene co-treated with Ozone] results in decreased expression of CCNG2 mRNA (PMID 32699268)
- [Air Pollutants results in increased abundance of [Acrolein co-treated with methacrylaldehyde co-treated with alpha-pinene co-treated with Ozone]] which results in decreased expression of CCNG2 mRNA (PMID 32699268)
- [Acrolein co-treated with methacrylaldehyde co-treated with alpha-pinene co-treated with Ozone] results in increased oxidation of CCNI mRNA (PMID 32699268)
- [Air Pollutants results in increased abundance of [Acrolein co-treated with methacrylaldehyde co-treated with alpha-pinene co-treated with Ozone]] which results in increased oxidation of CCNI mRNA (PMID 32699268)
- [Acrolein co-treated with methacrylaldehyde co-treated with alpha-pinene co-treated with Ozone] results in increased oxidation of CCNJL mRNA (PMID 32699268)
- [Air Pollutants results in increased abundance of [Acrolein co-treated with methacrylaldehyde co-treated with alpha-pinene co-treated with Ozone]] which results in increased oxidation of CCNJL mRNA (PMID 32699268)
- [Acrolein co-treated with methacrylaldehyde co-treated with alpha-pinene co-treated with Ozone] results in decreased expression of CCNL1 mRNA (PMID 32699268)
- [Air Pollutants results in increased abundance of [Acrolein co-treated with methacrylaldehyde co-treated with alpha-pinene co-treated with Ozone]] which results in decreased expression of CCNL1 mRNA (PMID 32699268)
- [Acrolein co-treated with methacrylaldehyde co-treated with alpha-pinene co-treated with Ozone] results in increased expression of CCNT2 mRNA (PMID 32699268)
- [Air Pollutants results in increased abundance of [Acrolein co-treated with methacrylaldehyde co-treated with alpha-pinene co-treated with Ozone]] which results in increased expression of CCNT2 mRNA (PMID 32699268)
- [Acrolein co-treated with methacrylaldehyde co-treated with alpha-pinene co-treated with Ozone] results in increased oxidation of CCNY mRNA (PMID 32699268)
- [Air Pollutants results in increased abundance of [Acrolein co-treated with methacrylaldehyde co-treated with alpha-pinene co-treated with Ozone]] which results in increased oxidation of CCNY mRNA (PMID 32699268)
- [Acrolein co-treated with methacrylaldehyde co-treated with alpha-pinene co-treated with Ozone] results in increased oxidation of CCNYL1 mRNA (PMID 32699268)
- [Air Pollutants results in increased abundance of [Acrolein co-treated with methacrylaldehyde co-treated with alpha-pinene co-treated with Ozone]] which results in increased oxidation of CCNYL1 mRNA (PMID 32699268)
- [Acrolein co-treated with methacrylaldehyde co-treated with alpha-pinene co-treated with Ozone] results in increased oxidation of CCT6A mRNA (PMID 32699268)
- [Air Pollutants results in increased abundance of [Acrolein co-treated with methacrylaldehyde co-treated with alpha-pinene co-treated with Ozone]] which results in increased oxidation of CCT6A mRNA (PMID 32699268)
- [Acrolein co-treated with methacrylaldehyde co-treated with alpha-pinene co-treated with Ozone] results in increased oxidation of CCZ1B mRNA (PMID 32699268)
- [Air Pollutants results in increased abundance of [Acrolein co-treated with methacrylaldehyde co-treated with alpha-pinene co-treated with Ozone]] which results in increased oxidation of CCZ1B mRNA (PMID 32699268)
- [Acrolein co-treated with methacrylaldehyde co-treated with alpha-pinene co-treated with Ozone] results in decreased expression of CD164 mRNA (PMID 32699268)
- [Air Pollutants results in increased abundance of [Acrolein co-treated with methacrylaldehyde co-treated with alpha-pinene co-treated with Ozone]] which results in decreased expression of CD164 mRNA (PMID 32699268)
- [Acrolein co-treated with methacrylaldehyde co-treated with alpha-pinene co-treated with Ozone] results in increased expression of CD47 mRNA (PMID 32699268)
- [Air Pollutants results in increased abundance of [Acrolein co-treated with methacrylaldehyde co-treated with alpha-pinene co-treated with Ozone]] which results in increased expression of CD47 mRNA (PMID 32699268)
- [Acrolein co-treated with methacrylaldehyde co-treated with alpha-pinene co-treated with Ozone] results in increased expression of CD81 mRNA (PMID 32699268)
- [Air Pollutants results in increased abundance of [Acrolein co-treated with methacrylaldehyde co-treated with alpha-pinene co-treated with Ozone]] which results in increased expression of CD81 mRNA (PMID 32699268)
- [Acrolein co-treated with methacrylaldehyde co-treated with alpha-pinene co-treated with Ozone] results in increased oxidation of CD83 mRNA (PMID 32699268)
- [Air Pollutants results in increased abundance of [Acrolein co-treated with methacrylaldehyde co-treated with alpha-pinene co-treated with Ozone]] which results in increased oxidation of CD83 mRNA (PMID 32699268)
- [Acrolein co-treated with methacrylaldehyde co-treated with alpha-pinene co-treated with Ozone] results in increased expression of and results in increased oxidation of CD9 mRNA (PMID 32699268)
- [Air Pollutants results in increased abundance of [Acrolein co-treated with methacrylaldehyde co-treated with alpha-pinene co-treated with Ozone]] which results in increased expression of and results in increased oxidation of CD9 mRNA (PMID 32699268)
- [Acrolein co-treated with methacrylaldehyde co-treated with alpha-pinene co-treated with Ozone] results in decreased expression of CDC123 mRNA (PMID 32699268)
- [Air Pollutants results in increased abundance of [Acrolein co-treated with methacrylaldehyde co-treated with alpha-pinene co-treated with Ozone]] which results in decreased expression of CDC123 mRNA (PMID 32699268)
- [Acrolein co-treated with methacrylaldehyde co-treated with alpha-pinene co-treated with Ozone] results in increased oxidation of CDC34 mRNA (PMID 32699268)
- [Air Pollutants results in increased abundance of [Acrolein co-treated with methacrylaldehyde co-treated with alpha-pinene co-treated with Ozone]] which results in increased oxidation of CDC34 mRNA (PMID 32699268)
- [Acrolein co-treated with methacrylaldehyde co-treated with alpha-pinene co-treated with Ozone] results in increased oxidation of CDC42EP4 mRNA (PMID 32699268)
- [Air Pollutants results in increased abundance of [Acrolein co-treated with methacrylaldehyde co-treated with alpha-pinene co-treated with Ozone]] which results in increased oxidation of CDC42EP4 mRNA (PMID 32699268)
- [Acrolein co-treated with methacrylaldehyde co-treated with alpha-pinene co-treated with Ozone] results in increased oxidation of CDC45 mRNA (PMID 32699268)
- [Air Pollutants results in increased abundance of [Acrolein co-treated with methacrylaldehyde co-treated with alpha-pinene co-treated with Ozone]] which results in increased oxidation of CDC45 mRNA (PMID 32699268)
- [Acrolein co-treated with methacrylaldehyde co-treated with alpha-pinene co-treated with Ozone] results in increased oxidation of CDCA7 mRNA (PMID 32699268)
- [Air Pollutants results in increased abundance of [Acrolein co-treated with methacrylaldehyde co-treated with alpha-pinene co-treated with Ozone]] which results in increased oxidation of CDCA7 mRNA (PMID 32699268)
- [Acrolein co-treated with methacrylaldehyde co-treated with alpha-pinene co-treated with Ozone] results in increased oxidation of CDCA7L mRNA (PMID 32699268)
- [Air Pollutants results in increased abundance of [Acrolein co-treated with methacrylaldehyde co-treated with alpha-pinene co-treated with Ozone]] which results in increased oxidation of CDCA7L mRNA (PMID 32699268)
- [Acrolein co-treated with methacrylaldehyde co-treated with alpha-pinene co-treated with Ozone] results in increased expression of and results in increased oxidation of CDH1 mRNA (PMID 32699268)
- [Air Pollutants results in increased abundance of [Acrolein co-treated with methacrylaldehyde co-treated with alpha-pinene co-treated with Ozone]] which results in increased expression of and results in increased oxidation of CDH1 mRNA (PMID 32699268)
- [Acrolein co-treated with methacrylaldehyde co-treated with alpha-pinene co-treated with Ozone] results in increased oxidation of CDH24 mRNA (PMID 32699268)
- [Air Pollutants results in increased abundance of [Acrolein co-treated with methacrylaldehyde co-treated with alpha-pinene co-treated with Ozone]] which results in increased oxidation of CDH24 mRNA (PMID 32699268)
- [Acrolein co-treated with methacrylaldehyde co-treated with alpha-pinene co-treated with Ozone] results in increased expression of CDIN1 mRNA (PMID 32699268)
- [Air Pollutants results in increased abundance of [Acrolein co-treated with methacrylaldehyde co-treated with alpha-pinene co-treated with Ozone]] which results in increased expression of CDIN1 mRNA (PMID 32699268)
- [Acrolein co-treated with methacrylaldehyde co-treated with alpha-pinene co-treated with Ozone] results in increased oxidation of CDK5RAP1 mRNA (PMID 32699268)
- [Air Pollutants results in increased abundance of [Acrolein co-treated with methacrylaldehyde co-treated with alpha-pinene co-treated with Ozone]] which results in increased oxidation of CDK5RAP1 mRNA (PMID 32699268)
- [Acrolein co-treated with methacrylaldehyde co-treated with alpha-pinene co-treated with Ozone] results in increased oxidation of CDK5RAP2 mRNA (PMID 32699268)
- [Air Pollutants results in increased abundance of [Acrolein co-treated with methacrylaldehyde co-treated with alpha-pinene co-treated with Ozone]] which results in increased oxidation of CDK5RAP2 mRNA (PMID 32699268)
- [Acrolein co-treated with methacrylaldehyde co-treated with alpha-pinene co-treated with Ozone] affects the expression of and affects the oxidation of CDK5RAP3 mRNA (PMID 32699268)
- [Air Pollutants results in increased abundance of [Acrolein co-treated with methacrylaldehyde co-treated with alpha-pinene co-treated with Ozone]] which affects the expression of and affects the oxidation of CDK5RAP3 mRNA (PMID 32699268)
- [Acrolein co-treated with methacrylaldehyde co-treated with alpha-pinene co-treated with Ozone] results in decreased expression of CDK6 mRNA (PMID 32699268)
- [Air Pollutants results in increased abundance of [Acrolein co-treated with methacrylaldehyde co-treated with alpha-pinene co-treated with Ozone]] which results in decreased expression of CDK6 mRNA (PMID 32699268)
- [Acrolein co-treated with methacrylaldehyde co-treated with alpha-pinene co-treated with Ozone] results in decreased expression of CDK8 mRNA (PMID 32699268)
- [Air Pollutants results in increased abundance of [Acrolein co-treated with methacrylaldehyde co-treated with alpha-pinene co-treated with Ozone]] which results in decreased expression of CDK8 mRNA (PMID 32699268)
- [Acrolein co-treated with methacrylaldehyde co-treated with alpha-pinene co-treated with Ozone] results in increased oxidation of CDKAL1 mRNA (PMID 32699268)
- [Air Pollutants results in increased abundance of [Acrolein co-treated with methacrylaldehyde co-treated with alpha-pinene co-treated with Ozone]] which results in increased oxidation of CDKAL1 mRNA (PMID 32699268)
- [Acrolein co-treated with methacrylaldehyde co-treated with alpha-pinene co-treated with Ozone] results in increased oxidation of CDKN1A mRNA (PMID 32699268)
- [Air Pollutants results in increased abundance of [Acrolein co-treated with methacrylaldehyde co-treated with alpha-pinene co-treated with Ozone]] which results in increased oxidation of CDKN1A mRNA (PMID 32699268)
- [Acrolein co-treated with methacrylaldehyde co-treated with alpha-pinene co-treated with Ozone] results in increased expression of CDS2 mRNA (PMID 32699268)
- [Air Pollutants results in increased abundance of [Acrolein co-treated with methacrylaldehyde co-treated with alpha-pinene co-treated with Ozone]] which results in increased expression of CDS2 mRNA (PMID 32699268)
- [Acrolein co-treated with methacrylaldehyde co-treated with alpha-pinene co-treated with Ozone] results in decreased expression of CELF1 mRNA (PMID 32699268)
- [Air Pollutants results in increased abundance of [Acrolein co-treated with methacrylaldehyde co-treated with alpha-pinene co-treated with Ozone]] which results in decreased expression of CELF1 mRNA (PMID 32699268)
- [Acrolein co-treated with methacrylaldehyde co-treated with alpha-pinene co-treated with Ozone] results in increased expression of CEMIP2 mRNA (PMID 32699268)
- [Air Pollutants results in increased abundance of [Acrolein co-treated with methacrylaldehyde co-treated with alpha-pinene co-treated with Ozone]] which results in increased expression of CEMIP2 mRNA (PMID 32699268)
- [Acrolein co-treated with methacrylaldehyde co-treated with alpha-pinene co-treated with Ozone] results in increased expression of CEMP1 mRNA (PMID 32699268)
- [Air Pollutants results in increased abundance of [Acrolein co-treated with methacrylaldehyde co-treated with alpha-pinene co-treated with Ozone]] which results in increased expression of CEMP1 mRNA (PMID 32699268)
- [Acrolein co-treated with methacrylaldehyde co-treated with alpha-pinene co-treated with Ozone] results in increased oxidation of CENPF mRNA (PMID 32699268)
- [Air Pollutants results in increased abundance of [Acrolein co-treated with methacrylaldehyde co-treated with alpha-pinene co-treated with Ozone]] which results in increased oxidation of CENPF mRNA (PMID 32699268)
- [Acrolein co-treated with methacrylaldehyde co-treated with alpha-pinene co-treated with Ozone] results in increased oxidation of CENPT mRNA (PMID 32699268)
- [Air Pollutants results in increased abundance of [Acrolein co-treated with methacrylaldehyde co-treated with alpha-pinene co-treated with Ozone]] which results in increased oxidation of CENPT mRNA (PMID 32699268)
- [Acrolein co-treated with methacrylaldehyde co-treated with alpha-pinene co-treated with Ozone] results in increased oxidation of CENPV mRNA (PMID 32699268)
- [Air Pollutants results in increased abundance of [Acrolein co-treated with methacrylaldehyde co-treated with alpha-pinene co-treated with Ozone]] which results in increased oxidation of CENPV mRNA (PMID 32699268)
- [Acrolein co-treated with methacrylaldehyde co-treated with alpha-pinene co-treated with Ozone] results in increased expression of CEP120 mRNA (PMID 32699268)
- [Air Pollutants results in increased abundance of [Acrolein co-treated with methacrylaldehyde co-treated with alpha-pinene co-treated with Ozone]] which results in increased expression of CEP120 mRNA (PMID 32699268)
- [Acrolein co-treated with methacrylaldehyde co-treated with alpha-pinene co-treated with Ozone] results in increased oxidation of CEP128 mRNA (PMID 32699268)
- [Air Pollutants results in increased abundance of [Acrolein co-treated with methacrylaldehyde co-treated with alpha-pinene co-treated with Ozone]] which results in increased oxidation of CEP128 mRNA (PMID 32699268)
- [Acrolein co-treated with methacrylaldehyde co-treated with alpha-pinene co-treated with Ozone] results in increased oxidation of CEP152 mRNA (PMID 32699268)
- [Air Pollutants results in increased abundance of [Acrolein co-treated with methacrylaldehyde co-treated with alpha-pinene co-treated with Ozone]] which results in increased oxidation of CEP152 mRNA (PMID 32699268)
- [Acrolein co-treated with methacrylaldehyde co-treated with alpha-pinene co-treated with Ozone] results in increased oxidation of CEP350 mRNA (PMID 32699268)
- [Air Pollutants results in increased abundance of [Acrolein co-treated with methacrylaldehyde co-treated with alpha-pinene co-treated with Ozone]] which results in increased oxidation of CEP350 mRNA (PMID 32699268)
- [Acrolein co-treated with methacrylaldehyde co-treated with alpha-pinene co-treated with Ozone] results in increased expression of CEP57 mRNA (PMID 32699268)
- [Air Pollutants results in increased abundance of [Acrolein co-treated with methacrylaldehyde co-treated with alpha-pinene co-treated with Ozone]] which results in increased expression of CEP57 mRNA (PMID 32699268)
- [Acrolein co-treated with methacrylaldehyde co-treated with alpha-pinene co-treated with Ozone] results in decreased expression of and results in increased oxidation of CEP78 mRNA (PMID 32699268)
- [Air Pollutants results in increased abundance of [Acrolein co-treated with methacrylaldehyde co-treated with alpha-pinene co-treated with Ozone]] which results in decreased expression of and results in increased oxidation of CEP78 mRNA (PMID 32699268)
- [Acrolein co-treated with methacrylaldehyde co-treated with alpha-pinene co-treated with Ozone] results in increased oxidation of CEP85 mRNA (PMID 32699268)
- [Air Pollutants results in increased abundance of [Acrolein co-treated with methacrylaldehyde co-treated with alpha-pinene co-treated with Ozone]] which results in increased oxidation of CEP85 mRNA (PMID 32699268)
- [Acrolein co-treated with methacrylaldehyde co-treated with alpha-pinene co-treated with Ozone] affects the expression of CEPT1 mRNA (PMID 32699268)
- [Air Pollutants results in increased abundance of [Acrolein co-treated with methacrylaldehyde co-treated with alpha-pinene co-treated with Ozone]] which affects the expression of CEPT1 mRNA (PMID 32699268)
- [Acrolein co-treated with methacrylaldehyde co-treated with alpha-pinene co-treated with Ozone] results in increased oxidation of CES2 mRNA (PMID 32699268)
- [Air Pollutants results in increased abundance of [Acrolein co-treated with methacrylaldehyde co-treated with alpha-pinene co-treated with Ozone]] which results in increased oxidation of CES2 mRNA (PMID 32699268)
- [Acrolein co-treated with methacrylaldehyde co-treated with alpha-pinene co-treated with Ozone] results in increased expression of CETN3 mRNA (PMID 32699268)
- [Air Pollutants results in increased abundance of [Acrolein co-treated with methacrylaldehyde co-treated with alpha-pinene co-treated with Ozone]] which results in increased expression of CETN3 mRNA (PMID 32699268)
- [Acrolein co-treated with methacrylaldehyde co-treated with alpha-pinene co-treated with Ozone] results in increased oxidation of CHCHD3 mRNA (PMID 32699268)
- [Air Pollutants results in increased abundance of [Acrolein co-treated with methacrylaldehyde co-treated with alpha-pinene co-treated with Ozone]] which results in increased oxidation of CHCHD3 mRNA (PMID 32699268)
- [Acrolein co-treated with methacrylaldehyde co-treated with alpha-pinene co-treated with Ozone] results in increased oxidation of CHCHD6 mRNA (PMID 32699268)
- [Air Pollutants results in increased abundance of [Acrolein co-treated with methacrylaldehyde co-treated with alpha-pinene co-treated with Ozone]] which results in increased oxidation of CHCHD6 mRNA (PMID 32699268)
- [Acrolein co-treated with methacrylaldehyde co-treated with alpha-pinene co-treated with Ozone] results in increased oxidation of CHCHD7 mRNA (PMID 32699268)
- [Air Pollutants results in increased abundance of [Acrolein co-treated with methacrylaldehyde co-treated with alpha-pinene co-treated with Ozone]] which results in increased oxidation of CHCHD7 mRNA (PMID 32699268)
- [Acrolein co-treated with methacrylaldehyde co-treated with alpha-pinene co-treated with Ozone] results in increased oxidation of CHD2 mRNA (PMID 32699268)
- [Air Pollutants results in increased abundance of [Acrolein co-treated with methacrylaldehyde co-treated with alpha-pinene co-treated with Ozone]] which results in increased oxidation of CHD2 mRNA (PMID 32699268)
- [Acrolein co-treated with methacrylaldehyde co-treated with alpha-pinene co-treated with Ozone] results in decreased expression of and results in increased oxidation of CHD3 mRNA (PMID 32699268)
- [Air Pollutants results in increased abundance of [Acrolein co-treated with methacrylaldehyde co-treated with alpha-pinene co-treated with Ozone]] which results in decreased expression of and results in increased oxidation of CHD3 mRNA (PMID 32699268)
- [Acrolein co-treated with methacrylaldehyde co-treated with alpha-pinene co-treated with Ozone] results in decreased expression of and results in increased oxidation of CHD4 mRNA (PMID 32699268)
- [Air Pollutants results in increased abundance of [Acrolein co-treated with methacrylaldehyde co-treated with alpha-pinene co-treated with Ozone]] which results in decreased expression of and results in increased oxidation of CHD4 mRNA (PMID 32699268)
- [Acrolein co-treated with methacrylaldehyde co-treated with alpha-pinene co-treated with Ozone] results in increased oxidation of CHD7 mRNA (PMID 32699268)
- [Air Pollutants results in increased abundance of [Acrolein co-treated with methacrylaldehyde co-treated with alpha-pinene co-treated with Ozone]] which results in increased oxidation of CHD7 mRNA (PMID 32699268)
- [Acrolein co-treated with methacrylaldehyde co-treated with alpha-pinene co-treated with Ozone] affects the expression of and affects the oxidation of CHD8 mRNA (PMID 32699268)
- [Air Pollutants results in increased abundance of [Acrolein co-treated with methacrylaldehyde co-treated with alpha-pinene co-treated with Ozone]] which affects the expression of and affects the oxidation of CHD8 mRNA (PMID 32699268)
